AHRR (aryl-hydrocarbon receptor repressor)
Signalling relations curated in SPIKE. Organism: Homo sapiens.

Interacts with: ARNT [PMID 9887096]